Metatropic dysplasia
KEGG disease H02184
Category: Congenital malformation

Metatropic dysplasia is an autosomal dominant skeletal dysplasia characterized by short extremities, a short trunk with progressive kyphoscoliosis, and craniofacial abnormalities that include a prominent forehead, midface hypoplasia, and a squared-off jaw. Mutations in the gene encoding TRPV4, a calcium permeable ion channel, have recently been identified in nonlethal metatropic dysplasia.

Genes
- TRPV4 (transient receptor potential cation channel subfamily V member 4)

Classification
- Human diseases in ICD-11 classification > 20 Developmental anomalies > Multiple developmental anomalies or syndromes > LD24  Syndromes with skeletal anomalies as a major feature

Cross-references
- ICD-11: LD24.3
- MeSH: C537356
- OMIM: 156530

References
- Camacho N et al. Dominant TRPV4 mutations in nonlethal and lethal metatropic dysplasia. Am J Med Genet A 152A:1169-77 (2010) doi:10.1002/ajmg.a.33392
